# UDPglucose:hydroxyanthraquinone O-glucosyltransferase
KEGG reaction R04108

[Equation]
UDP-glucose + Hydroxyanthraquinone <=> UDP + Glucosyloxyanthraquinone

[Compounds]
* UDP (C00015, C9H14N2O12P2)
* UDP-glucose (C00029, C15H24N2O17P2)
* Hydroxyanthraquinone (C02980, C14H8O3)
* Glucosyloxyanthraquinone (C03503, C20H18O8)

[Substrate-product pairs]
* UDP / UDP-glucose (RC00005)
* Hydroxyanthraquinone / Glucosyloxyanthraquinone (RC00171)

[Enzymes]
* hydroxyanthraquinone glucosyltransferase (EC 2.4.1.181)
